PSME1 (proteasome (prosome, macropain) activator subunit 1 (PA28 alpha))
Signalling relations curated in SPIKE. Organism: Homo sapiens.

Member of: 26S proteosome (complex)
Interacts with: PSME1 (Y2H) [PMID 16169070]; PSME1 (Y2H) [PMID 16169070]; PSME2 (IP) [PMID 16189514]; USP22 (IP) [PMID 16169070]; VCL (IP) [PMID 16169070]; VIM (IP) [PMID 16169070]; PFDN1 (IP) [PMID 16169070]; ITGB3BP (Y2H) [PMID 16169070, 17145710]; EMG1 (Y2H) [PMID 16169070, 17145710]; EIF6 (IP) [PMID 16169070]; CHD3 (IP) [PMID 16169070]; TUBB4B (Y2H) [PMID 16169070]